EC 2.4.1.166: raffinose--raffinose alpha-galactosyltransferase

Class: Transferases (EC 2.-.-.-) > Glycosyltransferases (EC 2.4.-.-) > Hexosyltransferases (EC 2.4.1.-)
Reaction catalysed:
- 2 raffinose = 1(F)-alpha-D-galactosylraffinose + sucrose
Rhea reactions: 2 raffinose = 1(F)-alpha-D-galactosylraffinose + sucrose (RHEA:14125)
Comments:
- The 3(F) position of raffinose can also act as galactosyl acceptor.
- Involved in the accumulation of the tetrasaccharides lychnose and isolychnose in the leaves of Cerastium arvense and other plants of the family Caryophyllaceae during late autumn.
